Phenanthridines
Cavia porcellus, Comparative Toxicogenomics Database, MeSH D010617

Interactions in context:
- Phenanthridines analog binds to and affects the activity of HTR4 protein (PMID 12502367)
